MNXR157187: Exchange of TrpSertyr

Reaction: Tryptophanyl-Seryl-Tyrosine (MNXM744948) [side 1] = Tryptophanyl-Seryl-Tyrosine (MNXM744948) [side 2]
Mass and charge balanced. Transport between compartments.
Compounds:
- Tryptophanyl-Seryl-Tyrosine (MNXM744948; biggM:trpsertyr), C23H26N4O6, charge 0, SMILES N[C@H](CC1=CNC2=C1C=CC=C2)C(=O)N[C@@H](CO)C(=O)N[C@H](CC1=CC=C(O)C=C1)C(=O)O

The same reaction in each source database:
- BiGG EX_trpsertyr_e (Exchange of TrpSertyr): Tryptophanyl-Seryl-Tyrosine [model boundary] = Tryptophanyl-Seryl-Tyrosine [extracellular]
